a 5'-end triphospho-guanosine-ribonucleotide-tRNA(His) (cpd42588) in ModelSEED biochemistry

Formed in:
- GTP + a 5'-end adenosine-5'-diphospho-5'-ribonucleotide-tRNA(His) <=> AMP + H+ + a 5'-end triphospho-guanosine-ribonucleotide-tRNA(His) (rxn53723)
Consumed in:
- H2O + a 5'-end triphospho-guanosine-ribonucleotide-tRNA(His) <=> PPi + H+ + a 5'-end phospho-guanosine-ribonucleotide-tRNA(His) (rxn54303)